Relations of Homo sapiens CDK2 in HumanCyc, through Pathway Commons
Pathway Commons derived these pairs by rule from the database's reactions. Any PMIDs belong to those reactions, and may not test the pair.

CDK2 catalyses a step that follows the step catalysed by OGA [PMID 11788610].